2,4,6-trinitrotoluene degradation (part 2 of 2)

Organism: Arabidopsis thaliana
Source: AraCyc PMN 17

Reaction steps (part 2 of 2):
10. UDP-α-D-glucose + 4-hydroxylamino-2,6-dinitrotoluene => 4-hydroxylamino-2,6-dinitrotoluene 3C-glucoside + UDP + H2O (EC 2.4.1; RXN-9749)
   enzyme: UDP-glucosyl transferase, encoded by UGT73C6 (AT2G36790); evidence: PMID 12900416. Note: Using a functional genomics approach to identify candidate genes in mutant lines of Arabidopsis lacking the commonly found flavonol-3-O-rhamnoside-7-O-rhamnosides, the cDNA encoding UDP-glucose:flavonol-3-O-glycoside-7-O-glucosyltransferase (UGT73C6) was isolated from Arabidopsis thaliana. Its molecular function of attaching a glucosyl residue to the 7-O-position of the flavonols kaempferol, quercetin and their 3-O-glycoside derivatives was confirmed by expressing and characterizing the recombinant protein in E. coli. UGT73C6 expressed a 10 time higher specific activity towards kaempferol/quercetin 3-O-rhamnoside in comparison to the corresponding aglycones. The glycosylation pattern obtained from UGT78D1 mutants and the preference of the 7-O-glucosyltransferase (UGT73C6) for glycosides indicates that the 7-O-glucosylation is the second step in forming the predominant flavonol diglycosides (flavonol 3-O-rhamnoside-7-O-rhamnoside, flavonol 3-O-rhamnoside-7-O-glucoside) present in Arabidopsis[PMID 12900416].
   enzyme: UDP-glucosyl transferase, encoded by UGT73C1 (AT2G36750); evidence: PMID 15342621. Note: The UDP glycosyltransferase (UGT) encoded by the Arabidopsis UGT73C1 catalyzes the formation of O-glucosides. The activity of enzyme was tested on a variety of cytokinins. Two interesting characteristics emerged from that study: i) in contrast to cytokinin-O-glycosyltransferases from other species [PMID 11331778, 12644686], recombinant Arabidopsis UGT73C1 catalyzes the glucosylation of both trans- and cis-zeatin [PMID 15342621] (albeit with much lesser efficiency that UGT85A1); and ii) unlike UGT85A1, the activity of which was abolished by the 9-N-glucosylation of dihydrozeatin, UGT73C1 catalyzes the O-glucosylation of dihydrozeatin-9-N-glc better than other cytokinins, implying that, for this enzyme, glucosylation at one site of the cytokinin improves secondary glucosylations [PMID 15342621].
   enzyme: UDP-glucosyl transferase, encoded by AT1G05680; evidence: PMID 20798329, 18702669. Note: The UGT74E2 enzyme is a member of the group L class of glycosyltransferases found in Arabidopsis. Two other members of this family have been shown to conjugate glucose to phytohormones. UGT74E2 was tested against a number of different hormones, including indole-3-acetate and 2-cis-abscisate, but it showed a strong preference for the auxin indole-3-butyrate (IBA) based on in vitro assays. Furthermore, levels of IBA and indole-3-butyryl-glucose were up-regulated in plants over-expressing this enzyme demonstrating an endogenous role for UGT74E2 in IBA metabolism [PMID 20798329]. The transcript and protein levels for this enzyme are significantly elevated in response to hydrogen peroxide, suggesting that this enzyme may play a role in mediating crosstalk between ROS (reactive oxygen species) and auxin signaling pathways in plants [PMID 20798329]. Plants over-expressing UGT74E2 have increased tolerance to several stresses including elevated levels of NaCl and drought. These plants also have hypersensitivity to 2-cis-abscisate in assays of seed germination and early seedling development [PMID 20798329]. UGT74E2 has also been shown to be active against several metabolites produced from the breakdown of the synthetic pollutant and explosive 4-amino-2,6-dinitrotoluene (TNT). Although this does not represent an endogenous activity of the enzyme, it does suggest that UGT74E2 and other glycosyltransferases could play a role in the phytoremediation of dangerous substances [PMID 18702669].
   enzyme: UDP-glucosyl transferase, encoded by UGT73B5 (AT2G15480), UGT73B4 (AT2G15490)
   enzyme: enzyme, encoded by AT1G05675, AT2G31790
   enzyme: UDP-glucosyl transferase, encoded by UGT73B2 (AT4G34135); evidence: PMID 14697269. Note: The cDNA encoding a flavonol 3-O-glucosyltransferase (AtGT-1) was isolated from Arabidopsis thaliana. Its molecular function of attaching glucose to the 3-O-position of the C-ring was confirmed as recombinant protein expressed in E. coli. However, although the enzyme preferred to glucosylate the 3-O-position of flavonols such as kaempferol, quercetin and isorhamnetin, flavonoids missing the 3-hydroxyl group such as the flavanones eriodictyol and naringenin or the flavones luteolin and apigenin were glucosylated with high efficiency at the 7-O-position of the A-ring. In contrary to the reported substrate specificity of this enzyme another author reported the characterization of an enzyme encoded by the same locus (At4g34135) that has been specific for the 7-O-position (A-ring) of flavonols, flavanones and flavones but also had a lower affinity to glucosylate the 3-O-position (C-ring) of kaempferol and quercetin, eventually also forming the flavonol 3,5-diglucosides [PMID 14697269]. The reversed position preference of the two reported enzymes originating from the same locus remains to be validated but may reflect the low substrate specificity of that glucosyltransferase (UGT73B2). Additional information: The Arabidopsis locus At4g34135 consists of two splice variants (At4g34135.1 and At4g34135.2)
   follows step 2
11. UDP-α-D-glucose + 4-hydroxylamino-2,6-dinitrotoluene => 4-hydroxylamino-2,6-dinitrotoluene-O-glucoside + UDP + H+ (EC 2.4.1; RXN-9748)
   enzyme: UDP-glucosyl transferase, encoded by UGT73C6 (AT2G36790); evidence: PMID 12900416. Note: Using a functional genomics approach to identify candidate genes in mutant lines of Arabidopsis lacking the commonly found flavonol-3-O-rhamnoside-7-O-rhamnosides, the cDNA encoding UDP-glucose:flavonol-3-O-glycoside-7-O-glucosyltransferase (UGT73C6) was isolated from Arabidopsis thaliana. Its molecular function of attaching a glucosyl residue to the 7-O-position of the flavonols kaempferol, quercetin and their 3-O-glycoside derivatives was confirmed by expressing and characterizing the recombinant protein in E. coli. UGT73C6 expressed a 10 time higher specific activity towards kaempferol/quercetin 3-O-rhamnoside in comparison to the corresponding aglycones. The glycosylation pattern obtained from UGT78D1 mutants and the preference of the 7-O-glucosyltransferase (UGT73C6) for glycosides indicates that the 7-O-glucosylation is the second step in forming the predominant flavonol diglycosides (flavonol 3-O-rhamnoside-7-O-rhamnoside, flavonol 3-O-rhamnoside-7-O-glucoside) present in Arabidopsis[PMID 12900416].
   enzyme: UDP-glucosyl transferase, encoded by UGT73C1 (AT2G36750); evidence: PMID 15342621. Note: The UDP glycosyltransferase (UGT) encoded by the Arabidopsis UGT73C1 catalyzes the formation of O-glucosides. The activity of enzyme was tested on a variety of cytokinins. Two interesting characteristics emerged from that study: i) in contrast to cytokinin-O-glycosyltransferases from other species [PMID 11331778, 12644686], recombinant Arabidopsis UGT73C1 catalyzes the glucosylation of both trans- and cis-zeatin [PMID 15342621] (albeit with much lesser efficiency that UGT85A1); and ii) unlike UGT85A1, the activity of which was abolished by the 9-N-glucosylation of dihydrozeatin, UGT73C1 catalyzes the O-glucosylation of dihydrozeatin-9-N-glc better than other cytokinins, implying that, for this enzyme, glucosylation at one site of the cytokinin improves secondary glucosylations [PMID 15342621].
   enzyme: UDP-glucosyl transferase, encoded by AT1G05680; evidence: PMID 20798329, 18702669. Note: The UGT74E2 enzyme is a member of the group L class of glycosyltransferases found in Arabidopsis. Two other members of this family have been shown to conjugate glucose to phytohormones. UGT74E2 was tested against a number of different hormones, including indole-3-acetate and 2-cis-abscisate, but it showed a strong preference for the auxin indole-3-butyrate (IBA) based on in vitro assays. Furthermore, levels of IBA and indole-3-butyryl-glucose were up-regulated in plants over-expressing this enzyme demonstrating an endogenous role for UGT74E2 in IBA metabolism [PMID 20798329]. The transcript and protein levels for this enzyme are significantly elevated in response to hydrogen peroxide, suggesting that this enzyme may play a role in mediating crosstalk between ROS (reactive oxygen species) and auxin signaling pathways in plants [PMID 20798329]. Plants over-expressing UGT74E2 have increased tolerance to several stresses including elevated levels of NaCl and drought. These plants also have hypersensitivity to 2-cis-abscisate in assays of seed germination and early seedling development [PMID 20798329]. UGT74E2 has also been shown to be active against several metabolites produced from the breakdown of the synthetic pollutant and explosive 4-amino-2,6-dinitrotoluene (TNT). Although this does not represent an endogenous activity of the enzyme, it does suggest that UGT74E2 and other glycosyltransferases could play a role in the phytoremediation of dangerous substances [PMID 18702669].
   enzyme: UDP-glucosyl transferase, encoded by UGT73B5 (AT2G15480), UGT73B4 (AT2G15490)
   enzyme: enzyme, encoded by AT1G05675, AT2G31790
   enzyme: UDP-glucosyl transferase, encoded by UGT73B2 (AT4G34135); evidence: PMID 14697269. Note: The cDNA encoding a flavonol 3-O-glucosyltransferase (AtGT-1) was isolated from Arabidopsis thaliana. Its molecular function of attaching glucose to the 3-O-position of the C-ring was confirmed as recombinant protein expressed in E. coli. However, although the enzyme preferred to glucosylate the 3-O-position of flavonols such as kaempferol, quercetin and isorhamnetin, flavonoids missing the 3-hydroxyl group such as the flavanones eriodictyol and naringenin or the flavones luteolin and apigenin were glucosylated with high efficiency at the 7-O-position of the A-ring. In contrary to the reported substrate specificity of this enzyme another author reported the characterization of an enzyme encoded by the same locus (At4g34135) that has been specific for the 7-O-position (A-ring) of flavonols, flavanones and flavones but also had a lower affinity to glucosylate the 3-O-position (C-ring) of kaempferol and quercetin, eventually also forming the flavonol 3,5-diglucosides [PMID 14697269]. The reversed position preference of the two reported enzymes originating from the same locus remains to be validated but may reflect the low substrate specificity of that glucosyltransferase (UGT73B2). Additional information: The Arabidopsis locus At4g34135 consists of two splice variants (At4g34135.1 and At4g34135.2)
   follows step 2
12. UDP-α-D-glucose + 2-hydroxylamino-4,6-dinitrotoluene => 2-hydroxylamino-4,6-dinitrotoluene-O-glucoside + UDP + H+ (EC 2.4.1; RXN-9743)
   enzyme: UDP-glucosyl transferase, encoded by UGT73C6 (AT2G36790); evidence: PMID 12900416. Note: Using a functional genomics approach to identify candidate genes in mutant lines of Arabidopsis lacking the commonly found flavonol-3-O-rhamnoside-7-O-rhamnosides, the cDNA encoding UDP-glucose:flavonol-3-O-glycoside-7-O-glucosyltransferase (UGT73C6) was isolated from Arabidopsis thaliana. Its molecular function of attaching a glucosyl residue to the 7-O-position of the flavonols kaempferol, quercetin and their 3-O-glycoside derivatives was confirmed by expressing and characterizing the recombinant protein in E. coli. UGT73C6 expressed a 10 time higher specific activity towards kaempferol/quercetin 3-O-rhamnoside in comparison to the corresponding aglycones. The glycosylation pattern obtained from UGT78D1 mutants and the preference of the 7-O-glucosyltransferase (UGT73C6) for glycosides indicates that the 7-O-glucosylation is the second step in forming the predominant flavonol diglycosides (flavonol 3-O-rhamnoside-7-O-rhamnoside, flavonol 3-O-rhamnoside-7-O-glucoside) present in Arabidopsis[PMID 12900416].
   enzyme: UDP-glucosyl transferase, encoded by UGT73C1 (AT2G36750); evidence: PMID 15342621. Note: The UDP glycosyltransferase (UGT) encoded by the Arabidopsis UGT73C1 catalyzes the formation of O-glucosides. The activity of enzyme was tested on a variety of cytokinins. Two interesting characteristics emerged from that study: i) in contrast to cytokinin-O-glycosyltransferases from other species [PMID 11331778, 12644686], recombinant Arabidopsis UGT73C1 catalyzes the glucosylation of both trans- and cis-zeatin [PMID 15342621] (albeit with much lesser efficiency that UGT85A1); and ii) unlike UGT85A1, the activity of which was abolished by the 9-N-glucosylation of dihydrozeatin, UGT73C1 catalyzes the O-glucosylation of dihydrozeatin-9-N-glc better than other cytokinins, implying that, for this enzyme, glucosylation at one site of the cytokinin improves secondary glucosylations [PMID 15342621].
   enzyme: UDP-glucosyl transferase, encoded by AT1G05680; evidence: PMID 20798329, 18702669. Note: The UGT74E2 enzyme is a member of the group L class of glycosyltransferases found in Arabidopsis. Two other members of this family have been shown to conjugate glucose to phytohormones. UGT74E2 was tested against a number of different hormones, including indole-3-acetate and 2-cis-abscisate, but it showed a strong preference for the auxin indole-3-butyrate (IBA) based on in vitro assays. Furthermore, levels of IBA and indole-3-butyryl-glucose were up-regulated in plants over-expressing this enzyme demonstrating an endogenous role for UGT74E2 in IBA metabolism [PMID 20798329]. The transcript and protein levels for this enzyme are significantly elevated in response to hydrogen peroxide, suggesting that this enzyme may play a role in mediating crosstalk between ROS (reactive oxygen species) and auxin signaling pathways in plants [PMID 20798329]. Plants over-expressing UGT74E2 have increased tolerance to several stresses including elevated levels of NaCl and drought. These plants also have hypersensitivity to 2-cis-abscisate in assays of seed germination and early seedling development [PMID 20798329]. UGT74E2 has also been shown to be active against several metabolites produced from the breakdown of the synthetic pollutant and explosive 4-amino-2,6-dinitrotoluene (TNT). Although this does not represent an endogenous activity of the enzyme, it does suggest that UGT74E2 and other glycosyltransferases could play a role in the phytoremediation of dangerous substances [PMID 18702669].
   enzyme: UDP-glucosyl transferase, encoded by UGT73B5 (AT2G15480), UGT73B4 (AT2G15490)
   enzyme: enzyme, encoded by AT1G05675, AT2G31790
   follows step 6

Genes (9): UGT73C6, UGT73C1, UGT74E2, UGT73B5, UGT73B4, AT1G05675, AT2G31790, UGT73B2, UGT73C7
